Pathway figure: Mechanism of action of hsa_circ_0109623 and hsa-miR-146b-3p and their downstream target gene SORT1 in the pathogenesis of AIH
Paper: Hsa_circ_0109623 regulates the progression of autoimmune liver disease through Hsa_miR_146b-3p/Sortilin 1–mediated activation of CD4+ T cells. Xinliang Lv, et al. Hepatol Commun. 2025 Jan;9(1). PMC11717529, F7
Candidate Homo sapiens genes, from OCR of the figure and alias matching: CD4, SORT1, STAT1, STAT4

Caption: The mechanism of action of hsa_circ_0109623 and hsa-miR-146b-3p and their downstream target gene SORT1 in the pathogenesis of AIH. Hsa_circ_0109623 competitively binds to hsa-miR-146b-3p, leading to an increase in the expression of SORT1, which in turn enhances the activation of CD4+ T cells, ultimately promoting the development of AIH. The hsa_circ_0109623/hsa_miR_146b-3p/SORT1 axis can also regulate the STAT1/STAT4 signaling pathway mediating the progression of AIH. Abbreviations: AIH, autoimmune hepatitis; SORT1, Sortilin 1
